# Cefpimizole sodium (JAN/USAN)
KEGG drug D01568
Also called: Ajicef (TN)

Properties
Formula: C28H25N6O10S2. Na
Exact mass: 692.0971
Mol weight: 692.66

Efficacy
Antibacterial, Cell wall biosynthesis inhibitor

Targets
penicillin binding protein

Pathways of the targets
Peptidoglycan biosynthesis (ko00550)

Class
Antibacterial
DG01710  beta-Lactam antibiotic
DG01714  Cephalosporin skeleton group
DG01488  Cephem

Classification
Drug groups > Antibacterial > DG01710  beta-Lactam antibiotic > DG01714  Cephalosporin skeleton group > DG01488  Cephem > DG01207  Cefpimizole
Antimicrobials > Antibacterials > Cell wall biosynthesis inhibitor, beta-lactam > Other cephalosporin

Comment
Semisynthetic cephalosporin: broad spectrum cephalosporin
Same as: C13024
Chemical structure group: DG01207

Cross-references
CAS: 85287-61-2
PubChem: 7848631
ChEBI: 31376
LigandBox: D01568
J-GLOBAL: J20.584B
